MNXR112881: 18-oxooleate:omega-oxo-fatty acid dehydrogenase

Reaction: Octadec-9-ene-1,18-dioic-acid (MNXM12511) = 18-oxooleic acid (MNXM6651)
Not balanced or not checked.
Compounds:
- Octadec-9-ene-1,18-dioic-acid (MNXM12511; chebi:176959), C18H32O4, charge 0, SMILES O=C(O)CCCCCCC/C=C\CCCCCCCC(=O)O
- 18-oxooleic acid (MNXM6651; chebi:133357), C18H32O3, charge 0, SMILES O=CCCCCCCC/C=C\CCCCCCCC(=O)O
EC numbers: 1.2.-.-

The same reaction in each source database:
- KEGG R09458 (18-oxooleate:omega-oxo-fatty acid dehydrogenase): 18-Oxooleate <=> Octadec-9-ene-1,18-dioic-acid
- ModelSEED rxn16296 (18-Oxooleate:omega-oxo-fatty acid dehydrogenase; R09458): 18-Oxooleate = Octadec-9-ene-1,18-dioic-acid
